Organism: Homo sapiens

Regulation collected from pathway and interaction resources:
- SETD7 (Histone-lysine N-methyltransferase SETD7) activates [this gene product] [DIP, HINT, HPRD, Lit-BM-17, SPIKE; PMID 16415881, 15099517, 20675860, 24093804, 26713889]
- TAF1 (Transcription initiation factor TFIID subunit 1) acts on [this gene product] [HPRD, PhosphoPoint, Wang; PMID 14580349, 7923369]
- Signalling regulators without a cited paper, each activates [this gene product]: PRKACA, STK11, TNNI3K [Wang]
- Binding partners, no direction known: ATXN7 [HPRD, IntAct, SPIKE; PMID 15115762, 17145710]; FTL [HPRD, SPIKE; PMID 16169070]; TAF11 [HINT, HPRD, Wang; PMID 23292512, 33795473, 33958484, 36201575, 38127763, 14580349]; TAF12 [DIP, HINT, HPRD, Wang; PMID 7729427, 33795473, 33958484, 33961781, 34811519, 35271311, 36201575, 38127763, 9603525, 14580349]; TAF13 [DIP, HINT, HPRD, Lit-BM-17, Wang; PMID 23292512, 7729427, 30442764, 33795473, 33958484, 36201575, 38127763]; TAF3 [HINT, HPRD; PMID 11438666, 15870280, 23292512, 30442764, 33795473, 33958484, 33961781, 36201575, 38127763]; TAF4 [HINT, HPRD, Wang; PMID 14580349, 23292512, 30442764, 33795473, 33958484, 36201575, 38127763, 9603525]; TAF5 [HINT, HPRD, Wang; PMID 23292512, 30442764, 33795473, 33958484, 36201575, 38127763, 9603525, 14580349]; TAF6 [HINT, HPRD, Wang; PMID 23292512, 30442764, 33795473, 33958484, 36201575, 38127763, 9603525, 14580349]; TAF7 [HINT, HPRD; PMID 14580349, 23292512, 9603525]; TAF8 [DIP, HINT, HPRD, IntAct; PMID 23292512, 14580349, 15870280, 17375202, 25586196, 30442764, 33795473, 33958484, 33961781, 36201575, 38127763]; TAF9 [HINT, HPRD, Wang; PMID 14580349, 23292512, 30442764, 33795473, 33958484, 36201575, 36414614, 38127763]; TBP [HINT, HPRD, Wang; PMID 10373431, 19240132, 23292512, 35271311, 9603525, 9674425, 7923369]; TRRAP [HINT, SPIKE; PMID 15115762, 34811519, 36414614, 17145710]

Intercellular roles and location: intracellular

Target: TAF10
Identifier: Q12962
Protein name: Transcription initiation factor TFIID subunit 10